Caption: Proposed biosynthetic pathway leading to mitomycins.
Paper: Genetic Localization and Molecular Characterization of Two Key Genes (mitAB) Required for Biosynthesis of the  Antitumor Antibiotic Mitomycin C. Yingqing Mao, et al. J Bacteriol. 1999 Apr;181(7):2199-2208. PMC93634, F1
Pathway figure: Proposed biosynthetic pathway leading to mitomycins
